Lipopolysaccharide biosynthesis in Neisseria gonorrhoeae (strain NCCP11945)

Class: Bacterial outer membrane biogenesis

Member: 2-dehydro-3-deoxyphosphooctonate aldolase, gene kdsA (NGK_1296), UniProt B4RMD6, EC 2.5.1.55
  D-arabinose 5-phosphate + phosphoenolpyruvate + H2O = 3-deoxy-alpha-D-manno-2-octulosonate-8-phosphate + phosphate [RHEA:14053]
  Location: Cytoplasm
  Evidence for the pathway: by sequence model
Member: 3-deoxy-manno-octulosonate cytidylyltransferase, gene kdsB (NGK_0379), UniProt B4RJR9, EC 2.7.7.38
  3-deoxy-alpha-D-manno-oct-2-ulosonate + CTP = CMP-3-deoxy-beta-D-manno-octulosonate + diphosphate [RHEA:23448]
  Location: Cytoplasm
  Evidence for the pathway: by sequence model
